col6a3 (ZFIN:ZDB-GENE-070501-8)
GO-CAM causal activity model. Organism: Danio rerio.

Annotated activities:
- col6a3 acts causally upstream of or within motor neuron axon guidance [mutant phenotype: PMID 26004199]
- col6a3 acts causally upstream of or within axon extension [mutant phenotype: PMID 26004199]